# Putative oxidoreductase YdbC (ydbC, b1406, UniProt P25906)

Organism: Escherichia coli K-12 MG1655
EC: 1.1.1.65
General function: oxidoreductase activity

## Gene Ontology
Function: oxidoreductase activity